Text mining of the figure suggests these Homo sapiens genes: CHAT, ACHE, BCHE
Text mining of the figure suggests these Mus musculus genes: Chat, Ache, Bche

Caption: Recycling pathway of acetylcholine (ACh) synthesis, release, action and breakdown at a cholinergic nerve terminal. AChE acetylcholinesterase, BChE butyrylcholinesterase, ChAT choline acetyltransferase, CHT1 high-affinity choline transporter-1, M muscarinic receptor, G-protein coupled, N nicotinic receptor, ligand-gated ion channel, VAChT vesicular ACh transporter
Paper: The epithelial cholinergic system of the airways. W. Kummer, et al. Histochem Cell Biol. 2008 Aug;130(2):219-234. PMC2491704, F3
Pathway figure: Recycling pathway of acetylcholine (ACh) synthesis, release, action and breakdown at a cholinergic nerve terminal
